Curated chemical-gene interactions, Comparative Toxicogenomics Database
Organism: organism not stated

The compound results in decreased activity of protein:
- GRM5 (PMID 18690408)

Interactions in context:
- the compound binds to and results in decreased activity of GRM5 protein (PMID 15919101, 16451073, 16564428)

Compound: 3-((2-methyl-1,3-thiazol-4-yl)ethynyl)pyridine (MeSH C472365)
